Paederoside
KEGG compound C09795

## Properties
* Formula: C18H22O11S
* Exact mass: 446.0883
* Mol weight: 446.43

## Classification
* Phytochemical compounds > Terpenoids > Monoterpenoids (C10) > Iridoids
* Glycosides > O-glycosides > Iridoid glycosides

## Cross-references
* CAS: 20547-45-9
* PubChem: 11983
* ChEBI: 7888
* KNApSAcK: C00003094
* J-GLOBAL: J15.841K
